transmembrane protein 245
KEGG ortholog K28779
Symbol: TMEM245

## Genes in model organisms
- Homo sapiens (human): TMEM245
- Drosophila melanogaster (fruit fly): CG2698
- Rattus norvegicus (rat): Tmem245
